stk36 (ZFIN:ZDB-GENE-030912-6)
GO-CAM causal activity model. Organism: Danio rerio.

Annotated activities:
- stk36 acts causally upstream of or within dorsal/ventral pattern formation [mutant phenotype: PMID 21145463]
- stk36 acts causally upstream of or within axoneme assembly [mutant phenotype: PMID 19305393]
- stk36 acts causally upstream of or within smoothened signaling pathway [mutant phenotype: PMID 12867027]
- stk36 acts causally upstream of or within determination of left/right symmetry [mutant phenotype: PMID 19305393]